Pathway: gluconeogenesis
Organism: Psychrobacter cryohalolentis (strain ATCC BAA-1226 / DSM 17306 / VKM B-2378 / K5)

Class: Carbohydrate biosynthesis

Member: Fructose-1,6-bisphosphatase class 1, gene fbp (Pcryo_0530), UniProt Q1QDE0, EC 3.1.3.11
  beta-D-fructose 1,6-bisphosphate + H2O = beta-D-fructose 6-phosphate + phosphate [RHEA:11064]
  Cofactors: Mg(2+)
  Location: Cytoplasm
  Evidence for the pathway: by sequence model
Member: Glucose-6-phosphate isomerase, gene pgi (Pcryo_0118), UniProt Q1QEK1, EC 5.3.1.9
  alpha-D-glucose 6-phosphate = beta-D-fructose 6-phosphate [RHEA:11816]
  Location: Cytoplasm
  Evidence for the pathway: by sequence model
Member: Triosephosphate isomerase, gene tpiA (Pcryo_0070), UniProt Q1QEP9, EC 5.3.1.1
  D-glyceraldehyde 3-phosphate = dihydroxyacetone phosphate [RHEA:18585]
  Location: Cytoplasm
  Function: Involved in the gluconeogenesis. Catalyzes stereospecifically the conversion of dihydroxyacetone phosphate (DHAP) to D-glyceraldehyde-3-phosphate (G3P).
  Evidence for the pathway: by sequence model
